# ASF1A
Organism: Homo sapiens
Identifier: Q9Y294
Protein name: Histone chaperone ASF1A

Regulation collected from pathway and interaction resources:
- TLK2 (Serine/threonine-protein kinase tousled-like 2) activates ASF1A [HINT, HPRD, IntAct, Lit-BM-17, PhosphoPoint, PhosphoSite, REACH, SIGNOR, Sparser, dbPTM, iPTMnet; PMID 11470414, 20016786, 33323470, 33961781, 35136069, 26496610, 29478807, 24598821]
- TLK1 (Serine/threonine-protein kinase tousled-like 1) acts on ASF1A [HINT, HPRD, Lit-BM-17, PhosphoPoint, SPIKE; PMID 11470414, 12660173, 17940067, 33961781, 16189514]
- TAF1 (Transcription initiation factor TFIID subunit 1) acts on ASF1A [HINT, HPRD, Lit-BM-17, PhosphoPoint, SPIKE; PMID 12093919, 20393127, 16713569]
- CHAF1A+CHAF1B+RBBP4 complex activates ASF1A [SPIKE; PMID 11897662, 18378699]
- CHEK2 (Serine/threonine-protein kinase Chk2) inhibits ASF1A [HPRD, PhosphoPoint, SPIKE; PMID 11172707, 11985607]
- CHEK1 (Serine/threonine-protein kinase Chk1) activates ASF1A [PhosphoSite, SIGNOR, Sparser; PMID 33503415]
- MDM2 (E3 ubiquitin-protein ligase Mdm2) inhibits ASF1A [SIGNOR; PMID 26336826]
- PRKDC (DNA-dependent protein kinase catalytic subunit) acts on ASF1A [PhosphoSite, Sparser; PMID 33503415]
- Phosphorylation at Ser166 by CHEK1 [PhosphoSite, SIGNOR, Sparser; PMID 33503415]
- Phosphorylation at Ser192 by TLK2 [HPRD, PhosphoSite, REACH, SIGNOR, Sparser, dbPTM; PMID 20016786, 24598821]; PRKDC [PhosphoSite, Sparser; PMID 33503415]
- Binding partners, no direction known: ASF1B [HINT, HPRD; PMID 12842904, 26496610]; CHAF1A [HINT, HPRD, SPIKE; PMID 11897662, 19498464]; H3-3B [HINT, HPRD; PMID 15664198, 23075851, 33961781]; H3-4 [HINT, HPRD; PMID 14718166, 15664198, 17242207]; HIRA [BioGRID, DIP, HINT, HPRD, IntAct, Lit-BM-17; PMID 18378699, 16980972, 15621527, 19029251, 26496610, 33961781, 17242207, 21414300]; MCM2 [BioGRID, HINT, HuRI, IntAct; PMID 25963833, 26167883, 26186914, 33961781, 32296183]; NASP [HINT, HuRI; PMID 26496610, 33961781, 34819355]; PAFAH1B2 [HPRD, SPIKE; PMID 16169070]; PRR3 [HuRI, IntAct; PMID 25416956, 32296183]; VPS28 [HPRD, SPIKE; PMID 16169070]

Intercellular roles and location: intracellular